Pathway: lipoprotein biosynthesis (signal peptide cleavage)
Organism: Rhodopseudomonas palustris (strain TIE-1)

Class: Protein modification

Member: Lipoprotein signal peptidase, gene lspA (Rpal_4860), UniProt B3Q7Z4, EC 3.4.23.36
  Release of signal peptides from bacterial membrane prolipoproteins. Hydrolyzes -Xaa-Yaa-Zaa-|-(S,diacylglyceryl)Cys-, in which Xaa is hydrophobic (preferably Leu), and Yaa (Ala or Ser) and Zaa (Gly or Ala) have small, neutral side chains.
  Location: Cell inner membrane; Multi-pass membrane protein
  Evidence for the pathway: by sequence model
